MNXR200140: reaction in the MetaNetX namespace

Reaction: UDP (MNXM1102128) + erinacine X (MNXM1559934) + H(+) (MNXM1) = UDP-alpha-D-xylose (MNXM1363954) + cyathadiol (MNXM1378761)
Mass and charge balanced.
EC numbers: 2.4.1.M85

The same reaction in each source database:
- MetaCyc RXN-23582: UDP-alpha-D-xylose + cyathadiol => erinacine X + UDP + H+
